Organism: Homo sapiens
Source: UniProt family, family

Members (4):
1. CACNB1, CACNB2, CACNB3, CACNB4

Category: Calcium channel beta subunit